Pathway: L-leucine biosynthesis
Organism: Photobacterium profundum (strain SS9)

Class: Amino-acid biosynthesis

Sub-pathway: L-leucine from 3-methyl-2-oxobutanoate
Step 1 of 4: 2-isopropylmalate synthase, gene leuA (PBPRA0419), UniProt Q6LV24, EC 2.3.3.13
  3-methyl-2-oxobutanoate + acetyl-CoA + H2O = (2S)-2-isopropylmalate + CoA + H(+) [RHEA:21524]
  Cofactors: Mn(2+)
  Location: Cytoplasm
  Evidence for the pathway: by sequence model
Step 2 of 4: 3-isopropylmalate dehydratase large subunit, gene leuC (PBPRA0417), UniProt Q6LV26, EC 4.2.1.33
  (2R,3S)-3-isopropylmalate = (2S)-2-isopropylmalate [RHEA:32287]
  Cofactors: [4Fe-4S] cluster
  Function: Catalyzes the isomerization between 2-isopropylmalate and 3-isopropylmalate, via the formation of 2-isopropylmaleate.
  Evidence for the pathway: by sequence model
Step 2 of 4: 3-isopropylmalate dehydratase small subunit, gene leuD (PBPRA0416), UniProt Q6LV27, EC 4.2.1.33
  (2R,3S)-3-isopropylmalate = (2S)-2-isopropylmalate [RHEA:32287]
  Evidence for the pathway: by sequence model
Step 3 of 4: 3-isopropylmalate dehydrogenase, gene leuB (PBPRA0418), UniProt Q6LV25, EC 1.1.1.85
  (2R,3S)-3-isopropylmalate + NAD(+) = 4-methyl-2-oxopentanoate + CO2 + NADH [RHEA:32271]
  Cofactors: Mg(2+), Mn(2+)
  Location: Cytoplasm
  Evidence for the pathway: by sequence model
